MNXR200750: reaction in the MetaNetX namespace

Reaction: 1'-[1,2-di-(9Z,12Z-octadecadienoyl)-sn-glycero-3-phospho]-3'-[1-(9Z,12Z-octadecadienoyl)-2-(9Z-octadecenoyl)-sn-glycero-3-phospho]-glycerol + 1'-[1,2-di-(9Z,12Z-octadecadienoyl)-sn-glycero-3-phospho]-3'-[1-(9Z,12Z-octadecadienoyl)-sn-glycero-3-phospho]-glycerol = 1'-[1-(9Z,12Z-octadecadienoyl)-2-(9Z-octadecenoyl)-sn-glycero-3-phospho]-3'-[1-(9Z,12Z-octadecadienoyl)-sn-glycero-3-phospho]-glycerol + 1',3'-bis-[1,2-di-(9Z,12Z-octadecadienoyl)-sn-glycero-3-phospho]-glycerol
Mass and charge balanced.
Compounds:
- 1'-[1,2-di-(9Z,12Z-octadecadienoyl)-sn-glycero-3-phospho]-3'-[1-(9Z,12Z-octadecadienoyl)-2-(9Z-octadecenoyl)-sn-glycero-3-phospho]-glycerol (MNXM1105614; chebi:83582), C81H142O17P2, charge -2, SMILES CCCCC/C=C\C/C=C\CCCCCCCC(=O)OC[C@H](COP(=O)([O-])OCC(O)COP(=O)([O-])OC[C@@H](COC(=O)CCCCCCC/C=C\C/C=C\CCCCC)OC(=O)CCCCCCC/C=C\CCCCCCCC)OC(=O)CCCCCCC/C=C\C/C=C\CCCCC
- 1'-[1,2-di-(9Z,12Z-octadecadienoyl)-sn-glycero-3-phospho]-3'-[1-(9Z,12Z-octadecadienoyl)-sn-glycero-3-phospho]-glycerol (MNXM47066; chebi:83580), C63H110O16P2, charge -2, SMILES CCCCC/C=C\C/C=C\CCCCCCCC(=O)OC[C@@H](O)COP(=O)([O-])OCC(O)COP(=O)([O-])OC[C@@H](COC(=O)CCCCCCC/C=C\C/C=C\CCCCC)OC(=O)CCCCCCC/C=C\C/C=C\CCCCC
- 1'-[1-(9Z,12Z-octadecadienoyl)-2-(9Z-octadecenoyl)-sn-glycero-3-phospho]-3'-[1-(9Z,12Z-octadecadienoyl)-sn-glycero-3-phospho]-glycerol (MNXM149870; chebi:83715), C63H112O16P2, charge -2, SMILES CCCCC/C=C\C/C=C\CCCCCCCC(=O)OC[C@@H](O)COP(=O)([O-])OCC(O)COP(=O)([O-])OC[C@@H](COC(=O)CCCCCCC/C=C\C/C=C\CCCCC)OC(=O)CCCCCCC/C=C\CCCCCCCC
- 1',3'-bis-[1,2-di-(9Z,12Z-octadecadienoyl)-sn-glycero-3-phospho]-glycerol (MNXM47092; chebi:83581), C81H140O17P2, charge -2, SMILES CCCCC/C=C\C/C=C\CCCCCCCC(=O)OC[C@H](COP(=O)([O-])OCC(O)COP(=O)([O-])OC[C@@H](COC(=O)CCCCCCC/C=C\C/C=C\CCCCC)OC(=O)CCCCCCC/C=C\C/C=C\CCCCC)OC(=O)CCCCCCC/C=C\C/C=C\CCCCC

The same reaction in each source database:
- Rhea 43804: 1'-[1-(9Z,12Z-octadecadienoyl)-2-(9Z-octadecenoyl)-sn-glycero-3-phospho]-3'-[1-(9Z,12Z-octadecadienoyl)-sn-glycero-3-phospho]-glycerol + 1',3'-bis-[1,2-di-(9Z,12Z-octadecadienoyl)-sn-glycero-3-phospho]-glycerol = 1'-[1,2-di-(9Z,12Z-octadecadienoyl)-sn-glycero-3-phospho]-3'-[1-(9Z,12Z-octadecadienoyl)-2-(9Z-octadecenoyl)-sn-glycero-3-phospho]-glycerol + 1'-[1,2-di-(9Z,12Z-octadecadienoyl)-sn-glycero-3-phospho]-3'-[1-(9Z,12Z-octadecadienoyl)-sn-glycero-3-phospho]-glycerol
